Glycine receptors
Class: ligand-gated ion channel

Members:
1. glycine receptor α1 subunit: GLRA1 (glycine receptor alpha 1)
2. glycine receptor α2 subunit: GLRA2 (glycine receptor alpha 2)
3. glycine receptor α3 subunit: GLRA3 (glycine receptor alpha 3)
4. glycine receptor α4 subunit (pseudogene in humans): GLRA4 (glycine receptor alpha 4 (pseudogene))
5. glycine receptor β subunit: GLRB (glycine receptor beta)
6. Glycine Receptor (All subtypes)